# Influenza A virus A/Singapore/INFIMH-16-0019/2016 NIB-104 (H3N2) antigen (formaldehyde inactivated) Drug Metabolism (SMP0129491)

Organism: Homo sapiens
Category: Metabolite Pathway / Metabolic

## Compounds and other labels in the diagram
Amino acids; Antigen; Protein